OptFlux repository model iCM925: Arginine and proline metabolism /// beta-Alanine metabolism
Organism: an organism that the file does not name
1 reaction and 1 gene.

1. Aminobutyraldehyde dehydrogenase (ABUTD), EC 1.2.1.-, 1.2.1.19, 1.2.1.3
   4abutn + h2o + nad -> 4abut + 2 h + nadh  (cytoplasm)
   Genes: Cbei_0729